Relations of Homo sapiens SCN3B in HumanCyc, through Pathway Commons
The pairs below are inferred automatically from reactions and complexes. Any citations are for those, not for the pair itself.

SCN3B catalyses a step that follows the step catalysed by ATP1A1 [PMID 1309946, 1325650, 2430951, 2477373, 2559024, 2838329 and 51 more]; ATP1A2 [PMID 1309946, 1325650, 2430951, 2477373, 2559024, 2838329 and 51 more]; ATP1A3 [PMID 1309946, 1325650, 2430951, 2477373, 2559024, 2838329 and 51 more]; ATP1A4 [PMID 1309946, 1325650, 2430951, 2477373, 2559024, 2838329 and 51 more]; ATP1B1 [PMID 1309946, 1325650, 2430951, 2477373, 2559024, 2838329 and 51 more]; ATP1B2 [PMID 1309946, 1325650, 2430951, 2477373, 2559024, 2838329 and 51 more]; ATP1B3 [PMID 1309946, 1325650, 2430951, 2477373, 2559024, 2838329 and 51 more]; FXYD2 [PMID 1309946, 1325650, 2430951, 2477373, 2559024, 2838329 and 51 more]; NKAIN1; NKAIN2; NKAIN3; NKAIN4; SLC24A2; SLC24A3; SLC24A4; SLC24A5; SLC8A1; SLC8A2.
SCN3B catalyses a step that precedes the step catalysed by ATP1A1 [PMID 1309946, 1325650, 2430951, 2477373, 2559024, 2838329 and 51 more]; ATP1A2 [PMID 1309946, 1325650, 2430951, 2477373, 2559024, 2838329 and 51 more]; ATP1A3 [PMID 1309946, 1325650, 2430951, 2477373, 2559024, 2838329 and 51 more]; ATP1A4 [PMID 1309946, 1325650, 2430951, 2477373, 2559024, 2838329 and 51 more]; ATP1B1 [PMID 1309946, 1325650, 2430951, 2477373, 2559024, 2838329 and 51 more]; ATP1B2 [PMID 1309946, 1325650, 2430951, 2477373, 2559024, 2838329 and 51 more]; ATP1B3 [PMID 1309946, 1325650, 2430951, 2477373, 2559024, 2838329 and 51 more]; FXYD2 [PMID 1309946, 1325650, 2430951, 2477373, 2559024, 2838329 and 51 more]; NKAIN1; NKAIN2; NKAIN3; NKAIN4; SLC24A2; SLC24A3; SLC24A4; SLC24A5 [PMID 1309946, 1325650, 7720699, 8626462, 8987816, 9037075 and 41 more]; SLC8A1; SLC8A2.
SCN3B controls transport of the chemical sodium(1+) [PMID 1309946, 1325650, 7720699, 8626462, 8987816, 9037075 and 38 more].